BCLAF1 (BCL2-associated transcription factor 1)
Signalling relations curated in SPIKE. Organism: Homo sapiens.

Upstream: MYC activates (+) BCLAF1 by transcription regulation. MYC putative target genes [Zeller 2006, PMID 17093053]
Upstream: ATM regulates (effect not stated) BCLAF1 by phosphorylation
Interacts with: RNPS1 (Y2H) [PMID 17145710]; YWHAG (Y2H) [PMID 15324660, 17145710]; EMD (Y2H) [PMID 15009215, 17145710]